Nifedipine
Homo sapiens, Comparative Toxicogenomics Database, MeSH D009543

Nifedipine results in increased expression of protein:
- ABCB1 (PMID 8632764)
- CYP3A4 (PMID 22524704)
- HGF (PMID 15071489)
- HMOX1 (PMID 21525764)
- MYC (PMID 10695937)
- MYH11 (PMID 20530298)
- REN (PMID 3313686)
- SOD2 (PMID 18327084)

Nifedipine results in decreased activity of protein:
- CYP1A1, CYP1B1 (PMID 33814510)
- ABCB11 (PMID 24014644)
- CYP1A2 (PMID 10805063)
- CYP2C8 (PMID 15601807)
- CYP2J2 (PMID 30965050)
- KCNA3 (PMID 17638537)
- NR1H4 (PMID 25257666)

Nifedipine results in increased expression of mRNA:
- ABCC3 (PMID 14570758)
- CYP3A4 (PMID 16837568)
- FGF7 (PMID 11023675)
- IL1B (PMID 28138970)
- SOD2 (PMID 18327084)
- TPD52 (PMID 21873647)

Nifedipine results in increased activity of protein:
- ABCC3 (PMID 14570758)
- ESR1 (PMID 25257666)
- HSF1 (PMID 34170685)
- REN (PMID 3326920)
- TP53 (PMID 12082016)

Nifedipine results in decreased expression of mRNA:
- PDCD4, TNFAIP3 (PMID 21873647)
- OLR1 (PMID 12072588)

Nifedipine results in increased expression of:
- APOA1, APOA2 (PMID 1928808)

Nifedipine results in decreased susceptibility to protein:
- IGF1, IGF2 (PMID 16485066)

Nifedipine results in decreased expression of protein modified form:
- AKT1 (PMID 20530298)

Nifedipine results in decreased expression of:
- BCL2 (PMID 10075388)

Nifedipine affects the susceptibility to protein:
- FGF2 (PMID 15141722)

Nifedipine results in increased secretion of protein:
- FGF7 (PMID 11023675)

Nifedipine affects the expression of mRNA:
- HLA-DQB1 (PMID 25811541)

Nifedipine results in decreased expression of protein:
- MYH10 (PMID 20530298)

Nifedipine affects the localization of protein:
- NFE2L2 (PMID 21525764)

Interactions in context:
- Nifedipine inhibits the reaction [ABCB11 protein results in increased transport of Taurocholic Acid] (PMID 24014644)
- [Nifedipine results in increased activity of NR1I2 protein] which results in increased expression of ABCC3 mRNA (PMID 14570758)
- 2-(4-morpholinyl)-8-phenyl-4H-1-benzopyran-4-one inhibits the reaction [Nifedipine promotes the reaction [[Hydrogen Peroxide co-treated with Simvastatin] results in increased phosphorylation of AKT1 protein]] (PMID 20562903)
- 2-(4-morpholinyl)-8-phenyl-4H-1-benzopyran-4-one inhibits the reaction [Simvastatin promotes the reaction [[Nifedipine co-treated with Hydrogen Peroxide] results in increased phosphorylation of AKT1 protein]] (PMID 20562903)
- [Hydrogen Peroxide co-treated with Nifedipine] results in increased phosphorylation of AKT1 protein (PMID 20562903)
- Nifedipine promotes the reaction [[Hydrogen Peroxide co-treated with Simvastatin] results in increased phosphorylation of AKT1 protein] (PMID 20562903)
- Simvastatin promotes the reaction [[Hydrogen Peroxide co-treated with Nifedipine] results in increased phosphorylation of AKT1 protein] (PMID 20562903)
- Wortmannin inhibits the reaction [Nifedipine promotes the reaction [[Hydrogen Peroxide co-treated with Simvastatin] results in increased phosphorylation of AKT1 protein]] (PMID 20562903)
- Wortmannin inhibits the reaction [Simvastatin promotes the reaction [[Nifedipine co-treated with Hydrogen Peroxide] results in increased phosphorylation of AKT1 protein]] (PMID 20562903)
- Nifedipine inhibits the reaction [Iohexol results in increased expression of BAX protein] (PMID 36207783)
- Nifedipine inhibits the reaction [Iohexol results in decreased expression of BCL2 protein] (PMID 36207783)
- Nifedipine results in increased expression of and affects the localization of BCL2 protein (PMID 10695937)
- Nifedipine inhibits the reaction [[Potassium Chloride co-treated with CACNA1C protein alternative form] results in increased phosphorylation of CREB1 protein] (PMID 20128810)
- Nifedipine inhibits the reaction [Iohexol results in increased cleavage of CASP3 protein] (PMID 36207783)
- [Nifedipine co-treated with 2-aminoethoxydiphenyl borate] inhibits the reaction [Tetrachlorodibenzodioxin results in increased expression of CXCL8 mRNA] (PMID 18938131)
- Nifedipine inhibits the reaction [nickel chloride results in increased expression of CXCL8 mRNA] (PMID 25045119)
- 6',7'-dihydroxybergamottin inhibits the reaction [CYP3A4 protein results in increased oxidation of Nifedipine] (PMID 23146034)
- allyl isothiocyanate inhibits the reaction [NR1I2 protein promotes the reaction [Nifedipine results in increased expression of CYP3A4 mRNA]] (PMID 25069801)
- Cimetidine inhibits the reaction [CYP3A4 protein results in increased hydroxylation of Nifedipine] (PMID 18846481)
- CYP3A4 protein affects the metabolism of Nifedipine (PMID 15286053, 15634941, 15784650)
- CYP3A4 protein affects the oxidation of Nifedipine (PMID 2271712)
- CYP3A4 protein results in increased hydroxylation of Nifedipine (PMID 18846481)
- CYP3A4 protein results in increased metabolism of Nifedipine (PMID 16712844, 19230594)
- CYP3A4 protein results in increased oxidation of Nifedipine (PMID 15618748, 15937564, 20863320)
- Ketoconazole inhibits the reaction [CYP3A4 protein results in increased hydroxylation of Nifedipine] (PMID 18846481)
- Ketoconazole inhibits the reaction [CYP3A4 protein results in increased oxidation of Nifedipine] (PMID 20863320, 23146034)
- [Nifedipine binds to CYP3A4 promoter] which results in decreased expression of CYP3A4 mRNA (PMID 12851153, 12851153)
- Nifedipine inhibits the reaction [CYP3A4 protein results in increased oxidation of 7-benzyloxy-4-trifluoromethylcoumarin] (PMID 19299527)
- [Nifedipine results in increased activity of NR1I2 protein] which results in increased expression of CYP3A4 mRNA (PMID 17041008)
- NR1I2 protein promotes the reaction [Nifedipine results in increased expression of CYP3A4 mRNA] (PMID 25069801)
- Troleandomycin inhibits the reaction [CYP3A4 protein results in increased oxidation of Nifedipine] (PMID 20863320)
- YM 758 inhibits the reaction [CYP3A4 protein results in increased metabolism of Nifedipine] (PMID 19230594)
- Nifedipine inhibits the reaction [FGF2 protein results in increased expression of FOS mRNA] (PMID 16188231)
- Nifedipine inhibits the reaction [GSTP1 protein results in increased metabolism of 1-chloro-2,4-dinitrobenzene-glutathione conjugate] (PMID 23769903)
- Nifedipine inhibits the reaction [nickel chloride results in increased phosphorylation of MAPK1 protein] (PMID 25045119)
- Nifedipine inhibits the reaction [nickel chloride results in increased phosphorylation of MAPK3 protein] (PMID 25045119)
- Nifedipine results in decreased expression of and results in decreased activity of MMP9 protein (PMID 18204791)
- MYH7 gene mutant form results in decreased susceptibility to Nifedipine (PMID 29741611)
- Nifedipine inhibits the reaction [Glucose results in increased secretion of NAMPT protein] (PMID 23536823)
- Nifedipine inhibits the reaction [Lipopolysaccharides results in increased expression of NOS2 protein] (PMID 11245857)
- 2-(4-morpholinyl)-8-phenyl-4H-1-benzopyran-4-one inhibits the reaction [Nifedipine promotes the reaction [[Hydrogen Peroxide co-treated with Simvastatin] results in increased phosphorylation of and results in increased expression of NOS3 protein]] (PMID 20562903)
- 2-(4-morpholinyl)-8-phenyl-4H-1-benzopyran-4-one inhibits the reaction [Simvastatin promotes the reaction [[Hydrogen Peroxide co-treated with Nifedipine] results in increased phosphorylation of and results in increased expression of NOS3 protein]] (PMID 20562903)
- [Hydrogen Peroxide co-treated with Nifedipine] results in increased phosphorylation of and results in increased expression of NOS3 protein (PMID 20562903)
- Nifedipine inhibits the reaction [Hydrogen Peroxide results in decreased expression of NOS3 mRNA] (PMID 20562903)
- Nifedipine inhibits the reaction [Hydrogen Peroxide results in decreased expression of NOS3 protein] (PMID 20562903)
- Nifedipine inhibits the reaction [[Hydrogen Peroxide results in decreased expression of NOS3 protein] which results in decreased secretion of Nitric Oxide] (PMID 20562903)
- Nifedipine promotes the reaction [[Hydrogen Peroxide co-treated with Simvastatin] results in increased phosphorylation of and results in increased expression of NOS3 protein] (PMID 20562903)
- Nifedipine promotes the reaction [Simvastatin inhibits the reaction [[Hydrogen Peroxide results in decreased expression of NOS3 protein] which results in decreased secretion of Nitric Oxide]] (PMID 20562903)
- Simvastatin promotes the reaction [[Hydrogen Peroxide co-treated with Nifedipine] results in increased phosphorylation of and results in increased expression of NOS3 protein] (PMID 20562903)
- Simvastatin promotes the reaction [Nifedipine inhibits the reaction [Hydrogen Peroxide results in decreased expression of NOS3 mRNA]] (PMID 20562903)
- Simvastatin promotes the reaction [Nifedipine inhibits the reaction [Hydrogen Peroxide results in decreased expression of NOS3 protein]] (PMID 20562903)
- Simvastatin promotes the reaction [Nifedipine inhibits the reaction [[Hydrogen Peroxide results in decreased expression of NOS3 protein] which results in decreased secretion of Nitric Oxide]] (PMID 20562903)
- Wortmannin inhibits the reaction [Nifedipine promotes the reaction [[Hydrogen Peroxide co-treated with Simvastatin] results in increased phosphorylation of and results in increased expression of NOS3 protein]] (PMID 20562903)
- Wortmannin inhibits the reaction [Simvastatin promotes the reaction [[Hydrogen Peroxide co-treated with Nifedipine] results in increased phosphorylation of and results in increased expression of NOS3 protein]] (PMID 20562903)
- Nifedipine inhibits the reaction [pregna-4,17-diene-3,16-dione results in decreased activity of NR1H4 protein] (PMID 25257666)
- Nifedipine binds to and results in increased activity of NR1I2 protein (PMID 21291553)
- [Nifedipine co-treated with 2-aminoethoxydiphenyl borate] inhibits the reaction [Tetrachlorodibenzodioxin results in increased expression of PLA2G4A mRNA] (PMID 18938131)
- Nifedipine inhibits the reaction [Tetrachlorodibenzodioxin results in increased expression of PLA2G4A mRNA] (PMID 19162293)
- Nifedipine inhibits the reaction [Iohexol results in increased expression of PPIF protein] (PMID 36207783)
- [Nifedipine co-treated with 2-aminoethoxydiphenyl borate] inhibits the reaction [Tetrachlorodibenzodioxin results in increased expression of PTGS2 mRNA] (PMID 18938131)
- Nifedipine inhibits the reaction [Tetrachlorodibenzodioxin results in increased expression of PTGS2 mRNA] (PMID 18388244)
- Angiotensin-Converting Enzyme Inhibitors promotes the reaction [Nifedipine results in increased activity of REN protein] (PMID 3326920)
- [Dexamethasone co-treated with Nifedipine co-treated with Atenolol co-treated with Antihypertensive Agents] results in increased secretion of REN protein (PMID 3142437)
- Nifedipine promotes the reaction [Angiotensin-Converting Enzyme Inhibitors results in increased activity of REN protein] (PMID 3326920)
- Nifedipine inhibits the reaction [Tetrachlorodibenzodioxin results in increased expression of SERPINB2 mRNA] (PMID 18388244)
- Nifedipine promotes the reaction [SLC10A1 protein results in increased uptake of Indocyanine Green] (PMID 32209977)
- Nifedipine inhibits the reaction [SLC22A1 protein results in increased uptake of 1-Methyl-4-phenylpyridinium] (PMID 21641380)
- Nifedipine inhibits the reaction [SLC22A3 protein results in increased uptake of 1-Methyl-4-phenylpyridinium] (PMID 21641380)
- Nifedipine inhibits the reaction [SLC22A4 protein results in increased uptake of Tetraethylammonium] (PMID 21641380)
- Nifedipine inhibits the reaction [SLC22A5 protein results in increased uptake of Carnitine] (PMID 21641380)
- SOD2 protein affects the susceptibility to Nifedipine (PMID 18327084)
- [Nifedipine co-treated with 2-aminoethoxydiphenyl borate] inhibits the reaction [Tetrachlorodibenzodioxin results in increased expression of VEGFA mRNA] (PMID 18938131)
- Nifedipine inhibits the reaction [Tetrachlorodibenzodioxin results in increased expression of VEGFA mRNA] (PMID 18388244, 19162293)

Effects on cell and tissue processes:
- Nifedipine results in decreased action potential, in Stem Cells, Myocytes, Cardiac (PMID 26821276)
- [Cisplatin co-treated with Nifedipine] results in increased apoptotic DNA fragmentation, in Cell Line, Tumor (PMID 7841041, 7861226)
- [Cisplatin co-treated with Nifedipine] results in increased apoptotic process, in Cell Line, Tumor (PMID 7841041, 7861226)
- Nifedipine inhibits the reaction [Cocaine results in increased apoptotic process], in Coronary Vessels, Endothelial Cells, Cells, Cultured (PMID 10774788)
- Nifedipine results in decreased apoptotic process, in Human Umbilical Vein Endothelial Cells, Cells, Cultured (PMID 12072588)
- Nifedipine inhibits the reaction [[Iohexol affects ATP metabolic process] which results in decreased abundance of Adenosine Triphosphate], in Kidney Tubules, Proximal, Cell Line, Transformed (PMID 36207783)
- Nifedipine inhibits the reaction [Diosgenin affects calcium ion homeostasis], in Prostate, Cell Line, Tumor, Intracellular Space (PMID 31709706)
- Nifedipine inhibits the reaction [Timolol results in increased calcium ion import], in Prostate, Cell Line, Tumor (PMID 30394170)
- Nifedipine results in decreased cardiac muscle cell contraction, in Induced Pluripotent Stem Cells, Myocytes, Cardiac (PMID 25538221)
- Nifedipine results in decreased cardiac muscle contraction, in Heart Ventricles (PMID 11157594)
- Nifedipine results in increased cardiac muscle contraction, in Heart Ventricles (PMID 8486014)
- [Cisplatin co-treated with Nifedipine] affects cell cycle, in Cell Line, Tumor (PMID 7841041)
- Nifedipine affects cell cycle, in Gingiva, Fibroblasts, Cells, Cultured (PMID 15141722)
- Nifedipine inhibits the reaction [1-Methyl-4-phenylpyridinium results in increased cell death], in Cell Line, Tumor (PMID 18651719)
- Nifedipine inhibits the reaction [Lipopolysaccharides results in increased cell death], in Gingiva, Fibroblasts, Cells, Cultured (PMID 11245857)
- Nifedipine results in decreased cell death, in Gingiva, Fibroblasts, Cells, Cultured (PMID 11245857)
- Nifedipine results in decreased cell dedifferentiation, in Aorta, Muscle, Smooth, Vascular, Cells, Cultured (PMID 20530298)
- [Nifedipine co-treated with IL1A protein] results in increased cell population proliferation, in Gingiva, Fibroblasts, Cells, Cultured (PMID 16050491)
- Nifedipine results in increased cell population proliferation, in Gingiva, Fibroblasts, Cells, Cultured (PMID 15141722)
- Nifedipine inhibits the reaction [Amitriptyline affects cellular calcium ion homeostasis], in Bone and Bones, Cell Line, Tumor (PMID 29233021)
- Nifedipine inhibits the reaction [Amphetamine affects cellular calcium ion homeostasis], in Mesencephalon, Neural Stem Cells, Cell Line, Intracellular Space (PMID 33269408)
- Nifedipine inhibits the reaction [[cyfluthrin affects cellular calcium ion homeostasis] which results in increased abundance of Calcium], in Bone and Bones, Cell Line, Tumor (PMID 32314600)
- Nifedipine inhibits the reaction [Dopamine affects cellular calcium ion homeostasis], in Mesencephalon, Neural Stem Cells, Cell Line, Intracellular Space (PMID 33269408)
- Nifedipine inhibits the reaction [Iohexol results in decreased cellular metabolic process], in Kidney Tubules, Proximal, Cell Line, Transformed (PMID 36207783)
- Nifedipine inhibits the reaction [[Iohexol results in increased detection of oxidative stress] which results in increased abundance of Malondialdehyde], in Kidney Tubules, Proximal, Cell Line, Transformed (PMID 36207783)
- Nifedipine inhibits the reaction [[Iohexol results in increased detection of oxidative stress] which results in increased abundance of Reactive Oxygen Species], in Kidney Tubules, Proximal, Cell Line, Transformed, Intracellular Space (PMID 36207783)
- Nifedipine affects glomerular filtration, in Kidney Glomerulus (PMID 7566305, 8465839, 9794569)
- Nifedipine inhibits the reaction [Nitric Oxide deficiency results in decreased glomerular filtration], in Kidney Glomerulus (PMID 9149686)
- Nifedipine affects the reaction [Calcium results in increased histamine secretion mediated by immunoglobulin], in Palatine Tonsil, Mast Cells (PMID 2408645)
- Nifedipine inhibits the reaction [Calcimycin results in increased histamine secretion mediated by immunoglobulin], in Lung, Mast Cells (PMID 2408645)
- Nifedipine inhibits the reaction [Calcimycin results in increased histamine secretion mediated by immunoglobulin], in Palatine Tonsil, Mast Cells (PMID 2408645)
- Nifedipine inhibits the reaction [Iohexol affects mitochondrial permeability transition pore complex], in Kidney Tubules, Proximal, Cell Line, Transformed (PMID 36207783)
- Nifedipine inhibits the reaction [1-Methyl-4-phenylpyridinium results in increased monoatomic ion transport], in Cell Line, Tumor (PMID 18651719)
- Nifedipine inhibits the reaction [APP protein alternative form promotes the reaction [Carbachol results in increased monoatomic ion transport]], in Cell Line, Tumor (PMID 18651719)
- MYH7 gene mutant form inhibits the reaction [Nifedipine results in increased negative regulation of calcium-mediated signaling], in Induced Pluripotent Stem Cells, Myocytes, Cardiac, Cells, Cultured (PMID 29741611)
- Nifedipine results in increased negative regulation of calcium-mediated signaling, in Induced Pluripotent Stem Cells, Myocytes, Cardiac, Cells, Cultured (PMID 29741611)
- Nifedipine results in increased negative regulation of intracellular calcium activated chloride channel activity, in HEK293 Cells (PMID 30859657)
- Nifedipine results in increased neutral lipid biosynthetic process, in Liver, Cell Line, Tumor (PMID 32535746)
- Nifedipine inhibits the reaction [2,5-dimethylphenol results in increased positive regulation of calcium ion transport into cytosol], in PC-3 Cells (PMID 27310574)
- Nifedipine results in increased positive regulation of cell death, in HEK293 Cells (PMID 25257666)
- Nifedipine inhibits the reaction [Resveratrol results in increased positive regulation of cytosolic calcium ion concentration], in Mouth, Cell Line, Tumor (PMID 24925362)
- Nifedipine inhibits the reaction [2,5-dimethylphenol results in increased positive regulation of release of sequestered calcium ion into cytosol], in PC-3 Cells (PMID 27310574)
- Angiotensin-Converting Enzyme Inhibitors promotes the reaction [Nifedipine results in decreased regulation of blood pressure], in Cardiovascular System (PMID 3326920)
- [Angiotensin-Converting Enzyme Inhibitors promotes the reaction [Nifedipine results in decreased regulation of blood pressure]] which results in decreased abundance of Aldosterone, in Cardiovascular System (PMID 3326920)
- [Cimetidine co-treated with Nifedipine] affects regulation of blood pressure, in Blood Vessels (PMID 2662728)
- [Dexamethasone co-treated with Nifedipine co-treated with Atenolol co-treated with Antihypertensive Agents] results in decreased regulation of blood pressure, in Cardiovascular System (PMID 3142437)
- Hydrochlorothiazide promotes the reaction [Nifedipine results in decreased regulation of blood pressure], in Cardiovascular System (PMID 7995312)
- [Metoprolol co-treated with Nifedipine] results in decreased regulation of blood pressure, in Blood Vessels (PMID 8535541)
- Metoprolol promotes the reaction [Nifedipine results in decreased regulation of blood pressure], in Cardiovascular System (PMID 2864857)
- Nifedipine affects regulation of blood pressure, in Cardiovascular System (PMID 3358894)
- [Nifedipine co-treated with Adrenergic alpha-Antagonists co-treated with Adrenergic beta-Antagonists] results in decreased regulation of blood pressure, in Blood Vessels (PMID 3995532)
- [Nifedipine co-treated with Atenolol] results in decreased regulation of blood pressure, in Blood Vessels (PMID 6354228)
- [Nifedipine co-treated with Isosorbide Dinitrate] results in decreased regulation of blood pressure, in Pulmonary Artery (PMID 2292252)
- [Nifedipine co-treated with Perindopril] results in decreased regulation of blood pressure, in Blood Vessels (PMID 8743523)
- [Nifedipine co-treated with [Pharmaceutical Vehicles co-treated with Polyethylene Glycols co-treated with Ethanol]] results in decreased regulation of blood pressure, in Blood Vessels (PMID 3358882)
- [Nifedipine co-treated with Propranolol] results in decreased regulation of blood pressure, in Blood Vessels (PMID 6803871)
- [Nifedipine co-treated with Spironolactone co-treated with Lisinopril] results in decreased regulation of blood pressure, in Blood Vessels (PMID 8723367)
- [Nifedipine co-treated with Telmisartan] results in decreased regulation of blood pressure, in Cardiovascular System (PMID 21252701)
- Nifedipine inhibits the reaction [Caffeine results in increased regulation of blood pressure], in Cardiovascular System (PMID 3046816)
- Nifedipine inhibits the reaction [Cyclosporine results in increased regulation of blood pressure], in Blood Vessels (PMID 9794569)
- Nifedipine inhibits the reaction [EDN1 protein results in increased regulation of blood pressure], in Cardiovascular System (PMID 7721406)
- Nifedipine inhibits the reaction [Oxygen deficiency results in increased regulation of blood pressure], in Pulmonary Artery (PMID 3671896)
- Nifedipine inhibits the reaction [Phenylephrine results in increased regulation of blood pressure], in Blood Vessels (PMID 3040606)
- Nifedipine promotes the reaction [Angiotensin-Converting Enzyme Inhibitors results in decreased regulation of blood pressure], in Cardiovascular System (PMID 3326920)
- [Nifedipine promotes the reaction [Angiotensin-Converting Enzyme Inhibitors results in decreased regulation of blood pressure]] which results in decreased abundance of Aldosterone, in Cardiovascular System (PMID 3326920)
- Nifedipine promotes the reaction [Metoprolol results in decreased regulation of blood pressure], in Cardiovascular System (PMID 2864857)
- Nifedipine results in decreased regulation of blood pressure, in Cardiovascular System (PMID 11942883, 12227681, 12767538)
- Nifedipine results in decreased regulation of blood pressure, in Arteries (PMID 11157594, 2975926, 3544754)
- Nifedipine results in decreased regulation of blood pressure, in Blood Vessels (PMID 10204813, 10470991, 10923530)
- Nifedipine results in decreased regulation of blood pressure, in Pulmonary Artery (PMID 2485022, 4095671, 6637831)
- Nifedipine results in decreased regulation of blood pressure, in Aorta (PMID 3966396, 6625374)
- Nifedipine results in decreased regulation of blood pressure, in Capillaries (PMID 2485022)
- Nifedipine results in decreased regulation of blood pressure, in Forearm, Cardiovascular System (PMID 1639458)
- [Nifedipine results in decreased regulation of blood pressure] which results in decreased abundance of Aldosterone, in Cardiovascular System (PMID 3326920)
- Nifedipine results in increased regulation of blood pressure, in Blood Vessels (PMID 11104295)
- Nifedipine results in increased regulation of blood pressure, in Cardiovascular System (PMID 17341540)
- [urapidil co-treated with Nifedipine] results in decreased regulation of blood pressure, in Blood Vessels (PMID 8535541, 9829161)
- Nifedipine affects regulation of cardiac muscle cell contraction, in Pluripotent Stem Cells, Myocytes, Cardiac (PMID 25237062)
- [Cimetidine co-treated with Nifedipine] affects regulation of heart rate, in Heart (PMID 2662728)
- Nifedipine affects regulation of heart rate, in Heart (PMID 11986915)
- Nifedipine results in decreased regulation of heart rate, in Heart (PMID 18093252, 2309606, 4095671)
- Nifedipine results in increased regulation of heart rate, in Cardiovascular System (PMID 3046816, 3326920, 6354932)
- Nifedipine results in increased regulation of heart rate, in Heart (PMID 10480159, 11327628, 11824649)
- Nifedipine results in increased regulation of heart rate, in Blood Vessels (PMID 6988222)
- Nifedipine affects regulation of mitochondrial membrane potential, in Myeloid Cells, Cell Line (PMID 16003389)
- Nifedipine inhibits the reaction [Nitric Oxide deficiency results in decreased renal sodium excretion], in Urine (PMID 9149686)
- Nifedipine results in increased renal sodium excretion, in Urine (PMID 10470991, 2362255, 3400717)
- Nifedipine results in decreased response to oxidative stress, in Plasma (PMID 11244022)
- Eugenol inhibits the reaction [Nifedipine results in increased vasoconstriction], in Umbilical Arteries (PMID 35318036)
- Nifedipine inhibits the reaction [Almitrine promotes the reaction [Oxygen deficiency results in increased vasoconstriction]], in Lung, Blood Vessels (PMID 7685452)
- Nifedipine inhibits the reaction [azepexole results in increased vasoconstriction], in Fingers, Blood Vessels (PMID 2551695)
- Nifedipine inhibits the reaction [Barium results in increased vasoconstriction], in Umbilical Veins (PMID 37816450)
- Nifedipine inhibits the reaction [Calcium results in increased vasoconstriction], in Umbilical Veins (PMID 37816450)
- Nifedipine inhibits the reaction [Histamine results in increased vasoconstriction], in Umbilical Arteries (PMID 35321852)
- Nifedipine inhibits the reaction [Nitric Oxide deficiency results in increased vasoconstriction], in Kidney, Blood Vessels (PMID 9149686)
- Nifedipine inhibits the reaction [Nitric Oxide deficiency results in increased vasoconstriction], in Blood Vessels (PMID 9149686)
- Nifedipine inhibits the reaction [Norepinephrine results in increased vasoconstriction], in Radial Artery (PMID 10800790)
- Nifedipine inhibits the reaction [Oxygen deficiency results in increased vasoconstriction], in Pulmonary Artery (PMID 3671896)
- Nifedipine inhibits the reaction [Oxygen deficiency results in increased vasoconstriction], in Lung, Blood Vessels (PMID 3976691, 6476600)
- Nifedipine inhibits the reaction [Phenylephrine results in increased vasoconstriction], in Fingers, Blood Vessels (PMID 2551695)
- Nifedipine inhibits the reaction [Phenylephrine results in increased vasoconstriction], in Blood Vessels (PMID 17178974, 3040606)
- Nifedipine inhibits the reaction [Potassium Chloride results in increased vasoconstriction], in Umbilical Arteries (PMID 35321852)
- Nifedipine inhibits the reaction [Potassium Chloride results in increased vasoconstriction], in Umbilical Veins (PMID 37816450)
- Nifedipine inhibits the reaction [Propranolol results in increased vasoconstriction], in Blood Vessels (PMID 3966396)
- Nifedipine inhibits the reaction [Serotonin results in increased vasoconstriction], in Umbilical Arteries (PMID 35321852)
- Nifedipine inhibits the reaction [tetrabromobisphenol A inhibits the reaction [Histamine results in increased vasoconstriction]], in Umbilical Arteries (PMID 35321852)
- Nifedipine inhibits the reaction [tetrabromobisphenol A inhibits the reaction [Potassium Chloride results in increased vasoconstriction]], in Umbilical Arteries (PMID 35321852)
- Nifedipine promotes the reaction [tetrabromobisphenol A inhibits the reaction [Serotonin results in increased vasoconstriction]], in Umbilical Arteries (PMID 35321852)
- Nifedipine results in decreased vasoconstriction, in Kidney, Blood Vessels (PMID 7963423)
- Nifedipine results in decreased vasoconstriction, in Lung, Blood Vessels (PMID 6711997, 8515600)
- Nifedipine results in increased vasoconstriction, in Veins (PMID 3502138)
- Nifedipine results in increased vasoconstriction, in Umbilical Arteries (PMID 35318036)
- Nifedipine affects vasodilation, in Blood Vessels (PMID 15071489)
- [Nifedipine co-treated with [Pharmaceutical Vehicles co-treated with Polyethylene Glycols co-treated with Ethanol]] results in increased vasodilation, in Blood Vessels (PMID 3358882)
- Nifedipine promotes the reaction [Acetylcholine results in increased vasodilation], in Blood Vessels (PMID 17178974)
- Nifedipine promotes the reaction [Acetylcholine results in increased vasodilation], in Forearm, Blood Vessels (PMID 11244022)
- Nifedipine promotes the reaction [Serotonin results in increased vasodilation], in Forearm, Blood Vessels (PMID 10533616)
- Nifedipine results in increased vasodilation, in Blood Vessels (PMID 1725896, 2209138, 2897903)
- Nifedipine results in increased vasodilation, in Brachial Artery (PMID 11327628)
- Nifedipine results in increased vasodilation, in Arteries (PMID 1686696, 3502138)
- Nifedipine results in increased vasodilation, in Veins (PMID 3502138)
- Nifedipine results in increased vasodilation, in Lung, Blood Vessels (PMID 6637831, 7685452)
- Nifedipine results in increased vasodilation, in Kidney, Blood Vessels (PMID 7967349)
- [Ketoconazole results in decreased xenobiotic metabolic process] which results in decreased oxidation of Nifedipine, in Intestine, Large, Microsomes (PMID 12237780)
- [Ketoconazole results in decreased xenobiotic metabolic process] which results in decreased oxidation of Nifedipine, in Microsomes, Liver (PMID 12237780)
